PI3K/AKT signaling pathway
Analysis of PI3K pathway components in human cancers. JAMILA DARAGMEH, et al. Oncol Lett. 2016 Apr;11(4):2913-2918. PMC4812578, F1

PI3K/AKT signaling pathway. Binding of the ligand to membrane receptor tyrosine kinases activates PI3K, which phosphorylates PIP2 to produce PIP3. PIP3 recruits PDK1 to the plasma membrane. PDK1 phosphorylates and activates AKT, which regulates various cellular processes. The lipid phosphate activity of cytoplasmic PTEN dephosphorylates PIP3, thereby decreasing PIP3 levels and increasing levels of PIP2, resulting in a concomitant decrease in AKT activity. PI3K, phosphoinositide 3-kinase; AKT, protein kinase B; PIP2 [PI(,)P], phosphatidylinositol 4,5-bisphosphate; PIP3 [PI(,,)P], phosphatidylinositol (,,)-trisphosphate; PDK1, phosphoinositide-dependent kinase 1; PTEN, phosphatase and tensin homolog.

Automatic matches of the figure's words to Homo sapiens gene names (unchecked): MERTK, PTEN, TSC1, RHEB, MDM2, CCND1, TP53
